Compound: 3-(2-Carboxyvinyl)naphthalene-2-carboxylic acid
KEGG compound C16209

[Properties]
* Formula: C14H10O4
* Exact mass: 242.0579
* Mol weight: 242.23

[Reactions]
* 1,2-Anthracenediol + Oxygen <=> 3-(2-Carboxyvinyl)naphthalene-2-carboxylic acid (R07702, EC 1.13.11.-)

[Pathways]
* Polycyclic aromatic hydrocarbon degradation (map00624)

[Cross-references]
* PubChem: 47205517
* ChEBI: 80380
* J-GLOBAL: J1.611.611D
